# (Fruf)7 (Glc)1
KEGG glycan G05521

Properties:
- Mass: 1315.2
- Composition: (Fruf)7 (Glc)1

Cross-references:
- CCSD
- GlyTouCan: G08345VC
